Organism: Homo sapiens

Complexes listed under this subunit:
[this subunit] x3 [PDB; PDB:7sqf, PDB:7sqh, PDB:8eq4, PDB:8fbl, PDB:7jnc, PDB:7jna, PDB:7sqg]

Subunit: PACC1